MNXR112254: tetrahydrogeranylgeranyl-diphosphate:NADP+ oxidoreductase

Reaction: H(+) (MNXM1) + dihydrogeranylgeranyl diphosphate (MNXM5719) + NADPH (MNXM738702) = tetrahydrogeranylgeranyl diphosphate (MNXM5946) + NADP(+) (MNXM5)
Mass and charge balanced.
Compounds:
- H(+) (MNXM1; mnx:PROTON), H, charge 1, SMILES [H+]
- dihydrogeranylgeranyl diphosphate (MNXM5719; metacycM:CPD-7002), C20H35O7P2, charge -3, SMILES CC(C)=CCC/C(C)=C/CC[C@@H](C)CCC/C(C)=C/COP(=O)([O-])OP(=O)([O-])[O-]
- NADPH (MNXM738702; chebi:57783), C21H26N7O17P3, charge -4, SMILES NC(=O)C1=CN([C@@H]2O[C@H](COP(=O)([O-])OP(=O)([O-])OC[C@H]3O[C@@H](N4C=NC5=C4N=CN=C5N)[C@H](OP(=O)([O-])[O-])[C@@H]3O)[C@@H](O)[C@H]2O)C=CC1
- tetrahydrogeranylgeranyl diphosphate (MNXM5946; metacycM:CPD-7003), C20H37O7P2, charge -3, SMILES CC(C)=CCC[C@@H](C)CCC[C@@H](C)CCC/C(C)=C/COP(=O)([O-])OP(=O)([O-])[O-]
- NADP(+) (MNXM5; chebi:58349), C21H25N7O17P3, charge -3, SMILES NC(=O)C1=CC=C[N+]([C@@H]2O[C@H](COP(=O)([O-])OP(=O)([O-])OC[C@H]3O[C@@H](N4C=NC5=C4N=CN=C5N)[C@H](OP(=O)([O-])[O-])[C@@H]3O)[C@@H](O)[C@H]2O)=C1
EC numbers: 1.3.1.-

The same reaction in each source database:
- KEGG R08755 (tetrahydrogeranylgeranyl-diphosphate:NADP+ oxidoreductase): Dihydrogeranylgeranyl diphosphate + NADPH + H+ <=> Tetrahydrogeranylgeranyl diphosphate + NADP+
- MetaCyc RXN-7659: tetrahydrogeranylgeranyl diphosphate + NADP+ <= dihydrogeranylgeranyl diphosphate + NADPH + H+
- ModelSEED rxn14094 (tetrahydrogeranylgeranyl-diphosphate:NADP+ oxidoreductase; R08755): NADPH + H+ + Dihydrogeranylgeranyl diphosphate = NADP + Tetrahydrogeranylgeranyl diphosphate
- ModelSEED rxn24355 (RXN-7659.d; tetrahydrogeranylgeranyl-diphosphate:NADP+ oxidoreductase): NADPH + H+ + Dihydrogeranylgeranyl diphosphate = NADP + Tetrahydrogeranylgeranyl diphosphate
